Angiotensin Metabolism
Source: PathBank, through Pathway Commons. Organism: Homo sapiens.
The pairs below are inferred automatically from reactions and complexes. Any citations are for those, not for the pair itself.

Binary relations derived from the pathway's reactions:
- REN catalyses a step that precedes the step catalysed by ACE.
- Angiotensin I is consumed under control of ACE.
- Angiotensin I is used to produce Ile(5)-angiotensin II.
- ACE controls production of Ile(5)-angiotensin II.
- REN controls production of Angiotensin I.

Genes (2): ACE, REN
Small molecules (2): Angiotensin I; Ile(5)-angiotensin II